Phenol Family degradation pathway (EAWAG Biocatalysis/Biodegradation Database)

The Phenol Family pathway map includes the aerobic metabolic pathways for phenol, phenolboronic acid, and diphenyl ether. Phenylboronic acid is an aromatic boronic acid. Boronic acids are used for a variety of purposes, including insect pest control (Settepani et al., 1970). Plant cell walls and some bacterial quorum-sensing molecules contain borate esters (O'Neill et al., 2001, Chen et al., 2002), and antibiotic compounds containing boron are synthesized by some bacteria (Irschik et al., 1995, Kohno et al., 1996).
The initial step in the degradation of phenylboronic acid can be carried out by Arthrobacter nicotinovorans strain PBA, which converts the compound to phenol under aerobic conditions (Negrete-Raymond et al., 2003). Boron is predicted to be released from phenylboronic acid as orthoboric acid (B(OH)3), although the production of this compound has not yet been experimentally verified. A. nicotinovorans strain PBA has also been shown to oxidize other aromatic boronic acids.
The yeast Trichosporon cutaneum (Gerginova et al., 2007) or the bacterium Brevibacterium fuscum (Nakagawa & Takeda, 1962), and several other bacteria, can aerobically degrade phenol to catechol. The anaerobic biodegradation of phenol is covered elsewhere.
Diphenyl ether (DE) and its halogenated cogeners are compounds of environmental concern. Polybrominated DEs (PBDEs) are used as flame retardants. Sphingomonas sp. strain SS3 aerobically degrades diphenyl ether and its monochlorinated derivatives through angular dioxygenation to phenol and catechol via cis-1,2-dihydrodihydroxydiphenyl ether (Schmidt et al., 1992). Sphingomonas strain PH-07 aerobically degrades diphenyl ether and its mono-, di-, and tri-brominated derivatives to 2,3-dihydroxydiphenyl ether, which it degrades to phenol and 2-hydroxymuconate (Kim et al., 2007).

Reactions in order from the starting compound:
1. phenylboronic acid monooxygenase (EC 1.14.-.-): Phenylboronic acid + O2 + 2H+ + 2e- => Phenol + B(OH)3; reference: Negrete-Raymond AC, Weder B, Wackett LP. Appl Environ Microbiol (2003) 69(7): 4263-7.
2. diphenyl ether 2,3-dioxygenase (EC 1.14.12.-): Diphenyl ether + O2 + NADH + H+ + NAD+ => 2,3-Dihydroxydiphenyl ether + NAD+ + NADH + H+; via [2,3-Dihydrodihydroxydiphenyl ether]; rule bt0353: mono-carbon-substituted Benzenoid to 1-substituted-2,3-dihydroxy Benzenoid; reference: Kim YM, Nam IH, Murugesan K, Schmidt S, Crowley DE, Chang YS. Appl Microbiol Biotechnol (2007) 77(1): 187-94.
3. diphenyl ether 1,2-dioxygenase (EC 1.14.12.-): Diphenyl ether + NADH + O2 + H+ => Phenol + Catechol + NAD+; via [cis-1,2-dihydrodihydroxydiphenyl ether]; rule bt0374: polynuclear Aromatic system to 1,2-dioxygenation and cleavage at connecting atom; reference: Schmidt S, Wittich RM, Erdmann D, Wilkes H, Francke W, Fortnagel P. Appl Environ Microbiol (1992) 58(9): 2744-50.
4. phenol 2-monooxygenase (EC 1.14.13.7): Phenol + NADPH + O2 => Catechol + NADP+ + OH-; rule bt0014: 1-Hydroxy-2-unsubstituted aromatic to 1,2-Dihydroxyaromatic; reference: Enroth C, Neujahr H, Schneider G, Lindqvist Y. Structure (1998) 6(5): 605-17.
5. 2,3-dihydroxydiphenyl ether dioxygenase (EC 1.13.11.-): 2,3-Dihydroxydiphenyl ether + O2 + H2O => Phenol + 2-Hydroxymuconate; via [2-Hydroxy-6-oxo-6-phenoxy-hexa-2,4-dienoate]; reference: Kim YM, Nam IH, Murugesan K, Schmidt S, Crowley DE, Chang YS. Appl Microbiol Biotechnol (2007) 77(1): 187-94.

Text map:
                                                                            Diphenyl ether
                                                                        Sphingomonas sp. PH-07
                                                                                  |
                                                                                  | diphenyl ether
                                                                                  | 2,3-dioxygenase
                                                                                  |
                                                                                  v
                                    Phenylboronic acid               2,3-Dihydroxydiphenyl ether
                              Arthrobacter nicotinovorans PBA                     |
                     from the               |                                     |
                     Permethrin Pathway     | phenylboronic acid                  | 2,3-dihydroxydiphenyl
                                       \    | monooxygenase                       | ether dioxygenase
                                        \   |                                     |
                                         \  v                                     v
    Diphenyl ether  ----------+-------->  Phenol                 +        2-Hydroxymuconate
 Sphingomonas sp. SS3         |    Brevibacterium fuscum                          |
                              |    Trichosporon cutaneum                          |
                              |         and others                                |
                              |             |                                     |
               diphenyl ether |             | phenol                              |
              1,2-dioxygenase |             | 2-monooxygenase                     |
                              |             |                                     |
                              |             v                                     v
                              +--------> Catechol                            Intermediary
                                            |                                 Metabolism
                                            |                                   (KEGG)
                                            |
                                            |
                                            v
                                          to the
                                       Nitrobenzene
                                          Pathway